A compound

Properties
- Formula: C26H41NO3
- Exact mass: 415.3086
- Mol weight: 415.6086

Classification
- Lipids > PK  Polyketides > PK14 Non-ribosomal peptide/polyketide hybrids

This compound is Myxalamid A.
KEGG compound C12158

Cross-references
- CAS: 86934-09-0
- PubChem: 14305
- ChEBI: 31872
- NIKKAJI: J1.060.288B
